TYE7 (SGD:S000005871)
Organism: Saccharomyces cerevisiae S288C
Type: Gene Ontology causal activity model

Annotated activities:
- TYE7 has DNA-binding transcription factor activity [PMID 10606743]
- TYE7 acts in transcription elongation by RNA polymerase II [PMID 10606743]
- TYE7 acts in positive regulation of glycolytic process [PMID 10606743]
- TYE7 has sequence-specific DNA binding [PMID 19158363]
Other statements:
- TYE7 (located in chromatin) [PMID 12464632]